Organism: Homo sapiens
Category: Metabolite Pathway / Drug Action

Summary
Bendroflumethiazide (also known as bendrofluazide (BAN) or Aprinox) is an organic compound that used for diuretic. It can inhibit the solute carrier family 12 member 3 (also known as sodium-chloride symporter) in the nephron to prevent water reabsorption. Solute carrier family 12 member 3 is also used for sodium reabsorption that count for 5% of total amount. Solute carrier family 12 member 3 transports chloride and sodium from lumen to epithelial cell, and sodium/potassium ATPases facilitate the export of sodium to basolateral interstitium to provide sodium gradient that will increase the osmolarity in interstitium, which lead to establishment of osmotic gradient for water reabsorption.

Proteins
Sodium/potassium-transporting ATPase subunit alpha-3 (ATP1A3, P13637); Solute carrier family 22 member 2 (SLC22A2, O15244); ATPase, (Na+)/K+ transporting, beta 4 polypeptide (B7ZKV8); Chloride channel protein ClC-Ka (CLCNKA, P51800); Sodium/potassium-transporting ATPase subunit gamma (FXYD2, P54710); Large neutral amino acids transporter small subunit 2 (SLC7A8, Q9UHI5); Sodium/potassium-transporting ATPase subunit beta-3 (ATP1B3, P54709); Solute carrier family 12 member 6 (SLC12A6, Q9UHW9); Sodium- and chloride-dependent transporter XTRP3 (SLC6A20, Q9NP91); Solute carrier family 22 member 6 (SLC22A6, Q4U2R8); 4F2 cell-surface antigen heavy chain (SLC3A2, P08195); Y+L amino acid transporter 1 (SLC7A7, Q9UM01); Y+L amino acid transporter 2 (SLC7A6, Q92536); Sodium/potassium-transporting ATPase subunit beta-1 (ATP1B1, P05026); Amiloride-sensitive sodium channel subunit delta (SCNN1D, P51172); Solute carrier family 12 member 3 (SLC12A3, P55017); Amiloride-sensitive sodium channel subunit beta (SCNN1B, P51168); Sodium/potassium-transporting ATPase subunit beta-2 (ATP1B2, P14415); Excitatory amino acid transporter 3 (SLC1A1, P43005); Sodium/potassium-transporting ATPase subunit alpha-4 (ATP1A4, Q13733); Urea transporter 2 (SLC14A2, Q15849); Sodium/potassium-transporting ATPase subunit alpha-1 (ATP1A1, P05023); Sodium-coupled neutral amino acid transporter 4 (SLC38A4, Q969I6); Amiloride-sensitive sodium channel subunit alpha (SCNN1A, P37088); B(0,+)-type amino acid transporter 1 (SLC7A9, P82251); Neutral and basic amino acid transport protein rBAT (SLC3A1, Q07837); Large neutral amino acids transporter small subunit 1 (SLC7A5, Q01650); Mineralocorticoid receptor (NR3C2, P08235); Amiloride-sensitive sodium channel subunit gamma (SCNN1G, P51170); Sodium/potassium-transporting ATPase subunit alpha-2 (ATP1A2, P50993); Solute carrier family 12 member 1 (SLC12A1, Q13621)

Metabolites
Aldosterone; Bendroflumethiazide; Chloride ion; Hydrogen carbonate; Imino acids; L-Amino acid; L-Cysteine; Large Neutral Amino Acids; Organic Anion; Organic Cation; Potassium; Sodium; Urea

Reactions and transport
1. Transport: L-Cysteine [Extracellular Space] => L-Cysteine [Cytosol]; transporter: Neutral and basic amino acid transport protein rBAT/B(0,+)-type amino acid transporter 1 (SLC3A1, SLC7A9)
2. Transport: Organic Anion [Cytosol] => Organic Anion [Extracellular Space]; transporter: Solute carrier family 22 member 6 (SLC22A6)
3. Transport: Chloride ion [Cytosol] + Potassium [Cytosol] => Chloride ion [Extracellular Space] + Potassium [Extracellular Space]; transporter: Solute carrier family 12 member 6 (SLC12A6)
4. Transport: Sodium [Extracellular Space] + 2 Chloride ion [Extracellular Space] + Potassium [Extracellular Space] => 2 Chloride ion [Cytosol] + Potassium [Cytosol] + Sodium [Cytosol]; transporter: Solute carrier family 12 member 1 (SLC12A1)
5. Transport: Sodium [Extracellular Space] + Chloride ion [Extracellular Space] => Chloride ion [Cytosol] + Sodium [Cytosol]; transporter: Solute carrier family 12 member 3 (SLC12A3)
6. Transport: Chloride ion [Cytosol] => Chloride ion [Extracellular Space]; transporter: Chloride channel protein ClC-Ka (CLCNKA)
7. Transport: Imino acids [Extracellular Space] + Sodium [Extracellular Space] + Chloride ion [Extracellular Space] => Imino acids [Cytosol] + Chloride ion [Cytosol] + Sodium [Cytosol]; transporter: Sodium- and chloride-dependent transporter XTRP3 (SLC6A20)
8. Transport: 3 Sodium [Cytosol] + 2 Potassium [Extracellular Space] => 3 Sodium [Extracellular Space] + 2 Potassium [Cytosol]; transporter: Sodium/potassium ATPase (ATP1B2, ATP1A1, ATP1B1, FXYD2, ATP1A4, ATP1A2, ATP1B3, ATP1A3)
9. Transport: Organic Cation [Cytosol] => Organic Cation [Extracellular Space]; transporter: Solute carrier family 22 member 2 (SLC22A2)
10. Transport: Sodium [Extracellular Space] => Sodium [Cytosol]; transporter: Epithelial Sodium Channel (SCNN1G, SCNN1D, SCNN1B, SCNN1A)
11. Transport: Bendroflumethiazide [Cytosol] => Bendroflumethiazide [Extracellular Space]; transporter: Solute carrier family 22 member 6 (SLC22A6)
12. Transport: Large Neutral Amino Acids [Cytosol] => Large Neutral Amino Acids [Extracellular Space]; transporter: SLC3A2/4F2hc Large neutral amino acids transporter small subunit 1 (SLC7A5, SLC3A2), SLC3A2/4F2hc Large neutral amino acids transporter small subunit 2 (SLC7A8, SLC3A2)
13. Transport: Sodium [Extracellular Space] + L-Amino acid [Extracellular Space] => L-Amino acid [Cytosol] + Sodium [Cytosol]; transporter: Excitatory amino acid transporter 3 (SLC1A1)
14. Transport: L-Amino acid [Cytosol] + Sodium [Cytosol] => Sodium [Extracellular Space] + L-Amino acid [Extracellular Space]; transporter: Sodium-coupled neutral amino acid transporter 4 (SLC38A4)
15. Transport: L-Amino acid [Cytosol] + Sodium [Cytosol] => Sodium [Extracellular Space] + L-Amino acid [Extracellular Space]; transporter: SLC3A2/4F2hc Y+L amino acid transporter 2 (SLC3A2, SLC7A6), SLC3A2/4F2hc Y+L amino acid transporter 1 (SLC7A7, SLC3A2)
16. Transport: Hydrogen carbonate [Extracellular Space] => Hydrogen carbonate [Cytosol]
17. Transport: Hydrogen carbonate [Cytosol] => Hydrogen carbonate [Extracellular Space]
18. Transport: Urea [Cytosol] => Urea [Extracellular Space]; transporter: Urea transporter 2 (SLC14A2)
19. Transport: Urea [Extracellular Space] => Urea [Cytosol]; transporter: Urea transporter 2 (SLC14A2)

Regulation
Inhibition (-): Bendroflumethiazide inhibition of Solute carrier family 12 member 3; Solute carrier family 12 member 3 (SLC12A3) [Cell Membrane]; Bendroflumethiazide [Extracellular Space]

Linked pathways
Bendroflumethiazide inhibition of Solute carrier family 12 member 3; Transcription/Translation (SMP0000019) via Epithelial Sodium Channel, Sodium/potassium ATPase, Active Mineralocorticoid receptor (Homo sapiens)_Aldosterone

References
PMID 10653443, PMID 1092541, PMID 8812482, PMID 12112667, PMID 8528245, PMID 15644426, PMID 17502342, PMID 15914676, PMID 2430951, PMID 7536695, PMID 14702039, PMID 12953268, PMID 12539047, PMID 15174025

Pathway: Bendroflumethiazide Action Pathway (SMP0000090, PW000329)